Candidate Homo sapiens genes, from OCR of the figure and alias matching: SOD2, HMOX1, SOD1, KEAP1, SOD3

Caption: Schematic presentation of NF-E2-related factor 2 (Nrf2)-antioxidant response element (ARE) pathway activation by reactive oxygen species (ROS). In the cytoplasm, under normal conditions, Nrf2 is constitutively bound to Keap1 protein. Keap1 inhibits Nrf2 signaling pathway by promoting Nrf2 ubiquitination and subsequent degradation through proteasomal pathway. Mild oxidative stress and Nrf2 activators cause dissociation of Nrf2-Keap1 complex, phosphorylation of Nrf2, and the nuclear translocation. In the nucleus, Nrf2 promotes transcriptional activation of antioxidants (heme oxygenase-1 [HO-1], NAD(P)H:quinone oxidoreductase 1 [NQO1], catalase, and superoxide dismutase [SOD]) and detoxifying enzymes by binding to the ARE in the promoter regions of the target genes.
Paper: Diabetic Cardiomyopathy and Its Prevention by Nrf2: Current Status. Jing Chen, et al. Diabetes Metab J. 2014 Oct;38(5):337-345. PMC4209347, F2
Pathway figure: Schematic presentation of NF-E2-related factor 2 (Nrf2)-antioxidant response element (ARE) pathway activation by reactive oxygen species (ROS)
